Reaction: trans,trans-Farnesyl diphosphate <-> Unknown + Diphosphate (SABIO-RK)

Arabidopsis thaliana: Acting on phosphates (EC 4.2.3), BS (Q4KSH9). Source: Two sesquiterpene synthases are responsible for the complex mixture of sesquiterpenes emitted from Arabidopsis flowers (PMID 15918888).
  trans,trans-Farnesyl diphosphate => Diphosphate + Unknown; tissue flower; cofactor Mg2+, Mn2+; rate law Michaelis-Menten; recombinant; pH 7, 30 °C; Km(trans,trans-Farnesyl diphosphate) 1.2e-06 M, concentration(trans,trans-Farnesyl diphosphate) 0 to 4e-06 M, concentration(Mg2+) 0.02 M, concentration(Mn2+) 0.0002 M, concentration(unknown compound) 0.01 to 0.02 mg/ml
Arabidopsis thaliana: Acting on phosphates (EC 4.2.3), TPS21 (Q84UU4). Source: Two sesquiterpene synthases are responsible for the complex mixture of sesquiterpenes emitted from Arabidopsis flowers (PMID 15918888).
  trans,trans-Farnesyl diphosphate => Diphosphate + Unknown; tissue flower; cofactor Mn2+, Mg2+; rate law Michaelis-Menten; recombinant; pH 7, 30 °C; concentration(unknown compound) 0.01 to 0.02 mg/ml, concentration(trans,trans-Farnesyl diphosphate) 0 to 4e-06 M, concentration(Mg2+) 0.02 M, Km(trans,trans-Farnesyl diphosphate) 2.1e-06 M, concentration(Mn2+) 0.0002 M